Organism: Homo sapiens
Source: miRTarBase
Content: experimentally tested microRNA to target interactions; genes are those of the organism named

Weak evidence from HITS-CLIP, PMID 23313552 (3):
- ARID5B (AT-rich interaction domain 5B)
- KMT2A (lysine methyltransferase 2A)
- ZFAND1 (zinc finger AN1-type containing 1)

Weak evidence from HITS-CLIP, PMID 23824327 (6):
- GPRIN3 (GPRIN family member 3)
- PXDN (peroxidasin)
- INTS2 (integrator complex subunit 2)
- BTD (biotinidase)
- DSN1 (DSN1 component of MIS12 kinetochore complex)
- MX2 (MX dynamin like GTPase 2)

Weak evidence from HITS-CLIP, PMID 27418678 (3):
IFTAP, MTA3, GLRA2

Weak evidence from PAR-CLIP, HITS-CLIP, PMID 21572407 (1):
VAV3

Weak evidence from PAR-CLIP, PMID 20371350 (11):
GPX1, DCAF12, AHNAK2, FGF2, HMGCS1, RPL41, PARP1, TRA2B, GLO1, IGF1R, XIAP

Weak evidence from PAR-CLIP, PMID 21572407 (14):
ASPNAT, ATXN2L, CASZ1, CD164, CD46, CDK1, CLIP4, KLHL24, MAPRE2, PPP2CA, RBM7, SLC35E2B, STAM, UBE2G1

Weak evidence from PAR-CLIP, PMID 22012620 (11):
- ARHGAP35 (Rho GTPase activating protein 35)
- FAM3C (FAM3 metabolism regulating signaling molecule C)
- FZD5 (frizzled class receptor 5)
- HIC2 (HIC ZBTB transcriptional repressor 2)
- MINDY2 (MINDY lysine 48 deubiquitinase 2)
- NDNF (neuron derived neurotrophic factor)
- PPIL3 (peptidylprolyl isomerase like 3)
- PROX2 (prospero homeobox 2)
- RBM47 (RNA binding motif protein 47)
- TNFSF14 (TNF superfamily member 14)
- TRIM13 (tripartite motif containing 13)

Weak evidence from PAR-CLIP, PMID 22100165 (15):
- ADM (adrenomedullin)
- CANX (calnexin)
- DR1 (down-regulator of transcription 1)
- EPOP (elongin BC and polycomb repressive complex 2 associated protein)
- MINPP1 (multiple inositol-polyphosphate phosphatase 1)
- OAS2 (2'-5'-oligoadenylate synthetase 2)
- PSG11 (pregnancy specific beta-1-glycoprotein 11)
- PSG3 (pregnancy specific beta-1-glycoprotein 3)
- PTBP2 (polypyrimidine tract binding protein 2)
- SMURF2 (SMAD specific E3 ubiquitin protein ligase 2)
- STK17A (serine/threonine kinase 17a)
- TFIP11 (tuftelin interacting protein 11)
- TNFAIP3 (TNF alpha induced protein 3)
- ZBTB20 (zinc finger and BTB domain containing 20)
- ZKSCAN5 (zinc finger with KRAB and SCAN domains 5)

Weak evidence from PAR-CLIP, PMID 22291592 (1):
DAZAP1

Weak evidence from PAR-CLIP, PMID 23446348 (5):
- PHAX (phosphorylated adaptor for RNA export)
- LDHA (lactate dehydrogenase A)
- MTHFD2 (methylenetetrahydrofolate dehydrogenase (NADP+ dependent) 2, methenyltetrahydrofolate cyclohydrolase)
- UBE2K (ubiquitin conjugating enzyme E2 K)
- CPEB4 (cytoplasmic polyadenylation element binding protein 4)

Weak evidence from PAR-CLIP, PMID 23592263 (13):
- B2M (beta-2-microglobulin)
- BLOC1S2 (biogenesis of lysosomal organelles complex 1 subunit 2)
- CLDND1 (claudin domain containing 1)
- HLA-A (major histocompatibility complex, class I, A)
- KIAA0513 (KIAA0513)
- MXRA7 (matrix remodeling associated 7)
- NDUFS1 (NADH:ubiquinone oxidoreductase core subunit S1)
- PLIN3 (perilipin 3)
- SIX4 (SIX homeobox 4)
- SPATA6 (spermatogenesis associated 6)
- SPRY4 (sprouty RTK signaling antagonist 4)
- USP46 (ubiquitin specific peptidase 46)
- ZDHHC20 (zDHHC palmitoyltransferase 20)

Weak evidence from PAR-CLIP, PMID 24398324 (3):
MFSD8, FNDC3A, PTPN4

Weak evidence from PAR-CLIP, PMID 27292025 (3):
- ZNF18 (zinc finger protein 18)
- FBXL14 (F-box and leucine rich repeat protein 14)
- HCCS (holocytochrome c synthase)

microRNA: hsa-miR-4670-3p
